Curated chemical-gene interactions, Comparative Toxicogenomics Database
Organism: Rattus norvegicus

The compound results in decreased expression of protein:
- Il6, Tnf (PMID 19524415)

Compound: arctiin (MeSH C077992)
